Reaction class: N1a-N1b:*-C8y:C1y-C1y
KEGG reaction class RC01703 (atom-type changes at the reaction centre, the different atoms and the matched atoms)

Substrate-product pairs
* N-Cyclopropylammelide / Cyclopropylamine

Reactions
* N-Cyclopropylammelide + H2O <=> Cyanuric acid + Cyclopropylamine (R06972)
